Lat2: innate immunity interactions
Curated in InnateDB. Organism: Mus musculus.

Runx1t1 physically associates with Lat2 promoter (physical association; Lat2 DNA). chromatin immunoprecipitation assay, microglial cell, brain, PMID 24586690